Organism: Treponema denticola (strain ATCC 35405 / DSM 14222 / CIP 103919 / JCM 8153 / KCTC 15104)

Sub-pathway: 5-amino-1-(5-phospho-D-ribosyl)imidazole from N(2)-formyl-N(1)-(5-phospho-D-ribosyl)glycinamide
Step 1 of 2: Phosphoribosylformylglycinamidine synthase subunit PurQ, gene purQ (TDE_1405), UniProt Q73MV2, EC 6.3.5.3, 3.5.1.2
  N(2)-formyl-N(1)-(5-phospho-beta-D-ribosyl)glycinamide + L-glutamine + ATP + H2O = 2-formamido-N(1)-(5-O-phospho-beta-D-ribosyl)acetamidine + L-glutamate + ADP + phosphate + H(+) [RHEA:17129]
  L-glutamine + H2O = L-glutamate + NH4(+) [RHEA:15889]
  Location: Cytoplasm
  Evidence for the pathway: by sequence model

Sub-pathway: 5-amino-1-(5-phospho-D-ribosyl)imidazole-4-carboxylate from 5-amino-1-(5-phospho-D-ribosyl)imidazole (carboxylase route)
Step 1 of 1: Phosphoribosylaminoimidazole carboxylase, gene purE (TDE_0687), UniProt Q73PV9, EC 4.1.1.21
  5-amino-1-(5-phospho-D-ribosyl)imidazole-4-carboxylate + H(+) = 5-amino-1-(5-phospho-beta-D-ribosyl)imidazole + CO2 [RHEA:10792] PMID:21548610
  Function: Catalyzes the reversible conversion of 5-aminoimidazole ribonucleotide (AIR) and CO(2) to 4-carboxy-5-aminoimidazole ribonucleotide (CAIR). Does not accept N5-carboxyaminoimidazole ribonucleotide (N5-CAIR) as a substrate.
  Evidence for the pathway: experimental (PMID:21548610)

Pathway: IMP biosynthesis via de novo pathway (purine metabolism) in Treponema denticola (strain ATCC 35405 / DSM 14222 / CIP 103919 / JCM 8153 / KCTC 15104).
